saccharopepsin
KEGG ortholog K01381
Symbol: PEP4
EC: 3.4.23.25

[Pathways]
* Autophagy - yeast (map04138)

[Genes in model organisms]
* Saccharomyces cerevisiae (budding yeast): PEP4
